Regulated entity: NEK2
Type: protein
Organism: Homo sapiens
Identifier: P51955
Protein name: Serine/threonine-protein kinase Nek2

Curated causal relations that act on it:
- NEK2 (Serine/threonine-protein kinase Nek2) up-regulates NEK2 by phosphorylation at Thr170 (ARILNHDtSFAKTFV), Thr175 (HDTSFAKtFVGTPYY), Ser171 (RILNHDTsFAKTFVG).
  Evidence (PMID 17197699; Homo sapiens): Thus, it appears that autophosphorylation of thr-170 and/or ser-171 in nek2 may fine-tune overall activity of nek2 in vivo. regardless, the importance of thr-175 suggested by its conservation in many other kinases is underlined by the t175a mutant that shows reduced kinase activity and a significant reduction in efficiency of cs.
  Evidence (PMID 17197699; Homo sapiens): Enzymatic activity, induced;
- STK3 (Serine/threonine-protein kinase 3) up-regulates NEK2 by phosphorylation at Ser438 (EKNYQLKsRQILGMR).
  Evidence (PMID 21076410; Homo sapiens): Our data suggest that mst2 phosphorylates nek2a thereby recruiting nek2a to centrosomes and promoting phosphorylation and displacement of centrosomal linker proteins
- PCM1 (Pericentriolar material 1 protein) up-regulates NEK2 by relocalization.
  Evidence (PMID 15659651; Homo sapiens): Recruitment of nek2 and c-nap1 to the centrosome is dependent on pcm-1
- PP1 (protein family: PPP1CC, PPP1CA, PPP1CB) down-regulates NEK2 by dephosphorylation.
  Evidence (PMID 17283141; Homo sapiens): Nek2 is activated by autophosphorylation, and its dephosphorylation is catalyzed by pp1
- PPP1CA (Serine/threonine-protein phosphatase PP1-alpha catalytic subunit) down-regulates NEK2 by dephosphorylation.
  Evidence (PMID 17283141; Homo sapiens): Nek2 is activated by autophosphorylation, and its dephosphorylation is catalyzed by pp1
- NEK2 (Serine/threonine-protein kinase Nek2) down-regulates NEK2 by phosphorylation at Ser241 (RRIPYRYsDELNEII), Thr179 (FAKTFVGtPYYMSPE).
  Evidence (PMID 17197699; Homo sapiens): Enzymatic activity, inhibited;